Bosentan
Sus scrofa, Comparative Toxicogenomics Database, MeSH D000077300

Effects on cell and tissue processes:
- Bosentan inhibits the reaction [EDN1 protein results in increased vasoconstriction], in Pulmonary Artery (PMID 11093481)
